Curated chemical-gene interactions, Comparative Toxicogenomics Database (part 5 of 5)
Organism: Mus musculus

- [Arsenic Trioxide results in increased abundance of the compound] which affects glutathione metabolic process, in Intestine, Small (PMID 36791901)
- [[Arsenic Trioxide results in increased abundance of the compound] which affects glutathione metabolic process] which results in decreased abundance of Glutathione, in Intestine, Large (PMID 36791901)
- [[Arsenic Trioxide results in increased abundance of the compound] which affects glutathione metabolic process] which results in decreased abundance of Glutathione, in Intestine, Small (PMID 36791901)
- the compound results in increased hemoglobin biosynthetic process, in Serum (PMID 23369756)
- [Tetrachlorodibenzodioxin co-treated with the compound] results in increased hemoglobin biosynthetic process, in Serum (PMID 23369756)
- the compound results in decreased learning or memory (PMID 29982692)
- [Arsenic Trioxide results in increased abundance of the compound] which results in increased leukocyte migration involved in inflammatory response, in Intestine, Large (PMID 36791901)
- [Arsenic Trioxide results in increased abundance of the compound] which results in increased leukocyte migration involved in inflammatory response, in Colon (PMID 36791901)
- [[Arsenic Trioxide results in increased abundance of the compound] which results in increased leukocyte migration involved in inflammatory response] which results in increased expression of TF protein, in Colon, Feces (PMID 36791901)
- [[Arsenic Trioxide results in increased abundance of the compound] which results in increased leukocyte migration involved in inflammatory response] which results in increased lymphocyte migration, in Intestine, Large (PMID 36791901)
- [[Arsenic Trioxide results in increased abundance of the compound] which results in increased leukocyte migration involved in inflammatory response] which results in increased neutrophil migration, in Colon (PMID 36791901)
- the compound results in increased leukocyte migration involved in inflammatory response, in Jejunum (PMID 37442281)
- the compound results in increased leukocyte migration involved in inflammatory response, in Lung (PMID 39405678)
- [APOE gene mutant form results in increased susceptibility to the compound] which affects lipid homeostasis, in Macrophages (PMID 30376133)
- [Arsenic Trioxide results in increased abundance of the compound] which results in increased lipid oxidation, in Intestine, Large (PMID 36791901)
- [[Arsenic Trioxide results in increased abundance of the compound] which results in increased lipid oxidation] which results in increased abundance of Malondialdehyde, in Intestine, Large (PMID 36791901)
- 2-aminoethoxydiphenyl borate affects the reaction [[sodium the compound results in increased abundance of the compound] which affects mitochondrial calcium ion homeostasis], in Muscle Fibers, Skeletal, Cell Line, Mitochondria (PMID 34453993)
- Ru 360 affects the reaction [[sodium the compound results in increased abundance of the compound] which affects mitochondrial calcium ion homeostasis], in Muscle Fibers, Skeletal, Cell Line, Mitochondria (PMID 34453993)
- Ryanodine affects the reaction [[sodium the compound results in increased abundance of the compound] which affects mitochondrial calcium ion homeostasis], in Muscle Fibers, Skeletal, Cell Line, Mitochondria (PMID 34453993)
- [sodium the compound results in increased abundance of the compound] which affects mitochondrial calcium ion homeostasis, in Muscle Fibers, Skeletal, Cell Line, Mitochondria (PMID 34453993)
- the compound results in increased mitochondrial DNA catabolic process, in Neural Stem Cells, Cell Line, Tumor (PMID 25547999)
- Taurine inhibits the reaction [the compound results in increased mitochondrial DNA catabolic process], in Neural Stem Cells, Cell Line, Tumor (PMID 25547999)
- the compound results in increased mRNA methylation (PMID 29982692)
- the compound affects multi-species biofilm formation, in Colon (PMID 26529668)
- [sodium the compound results in increased abundance of the compound] inhibits the reaction [IL2 protein results in increased natural killer cell activation], in Spleen, Killer Cells, Natural, Cells, Cultured (PMID 33301752)
- the compound inhibits the reaction [Hydrogen Peroxide results in increased negative regulation of cell population proliferation], in Hindlimb, Myoblasts, Skeletal (PMID 24960579)
- the compound results in increased negative regulation of dopamine biosynthetic process, in Cerebral Cortex, Neurons, Post-Synaptic Density (PMID 29982692)
- the compound results in increased negative regulation of mitochondrial membrane potential, in Neural Stem Cells, Cell Line, Tumor (PMID 25547999)
- Taurine inhibits the reaction [the compound results in increased negative regulation of mitochondrial membrane potential], in Neural Stem Cells, Cell Line, Tumor (PMID 25547999)
- the compound results in increased negative regulation of mitochondrion organization, in Hindlimb, Muscle, Skeletal, Mitochondria (PMID 24960579)
- the compound results in increased negative regulation of mitotic cell cycle, in Zygote (PMID 24184494)
- SHC1 mutant form inhibits the reaction [the compound results in increased negative regulation of mitotic cell cycle], in Zygote (PMID 24184494)
- the compound results in increased negative regulation of response to oxidative stress, in Hindlimb, Myoblasts, Skeletal (PMID 24960579)
- the compound results in increased negative regulation of synaptic transmission, dopaminergic, in Cerebral Cortex, Neurons, Post-Synaptic Density (PMID 29982692)
- the compound results in increased positive regulation of apoptotic process, in Embryo, Mammalian, Fibroblasts (PMID 24457827)
- FBXW7 protein promotes the reaction [NFKB1 gene mutant form inhibits the reaction [the compound results in increased positive regulation of apoptotic process]], in Embryo, Mammalian, Fibroblasts (PMID 24457827)
- MYC protein inhibits the reaction [NFKB1 gene mutant form inhibits the reaction [the compound results in increased positive regulation of apoptotic process]], in Embryo, Mammalian, Fibroblasts (PMID 24457827)
- MYC protein promotes the reaction [the compound results in increased positive regulation of apoptotic process], in Embryo, Mammalian, Fibroblasts (PMID 24457827)
- MYC protein promotes the reaction [NFKB1 protein promotes the reaction [the compound results in increased positive regulation of apoptotic process]], in Embryo, Mammalian, Fibroblasts (PMID 24457827)
- NFKB1 gene mutant form inhibits the reaction [the compound results in increased positive regulation of apoptotic process], in Embryo, Mammalian, Fibroblasts (PMID 24457827)
- NFKB1 protein promotes the reaction [the compound results in increased positive regulation of apoptotic process], in Embryo, Mammalian, Fibroblasts (PMID 24457827)
- the compound results in increased positive regulation of autophagy of mitochondrion, in Hindlimb, Myoblasts, Skeletal (PMID 24960579)
- the compound results in increased positive regulation of cytoplasmic mRNA processing body assembly, in NIH 3T3 Cells (PMID 25409157)
- the compound results in increased positive regulation of cytosolic calcium ion concentration, in Neural Stem Cells, Cell Line, Tumor (PMID 25547999)
- Taurine inhibits the reaction [the compound results in increased positive regulation of cytosolic calcium ion concentration], in Neural Stem Cells, Cell Line, Tumor (PMID 25547999)
- 2-(2-amino-3-methoxyphenyl)-4H-1-benzopyran-4-one inhibits the reaction [the compound results in increased positive regulation of DNA-binding transcription factor activity], in Epidermis, Epithelial Cells, Cell Line (PMID 11299744)
- the compound results in increased positive regulation of DNA-binding transcription factor activity, in Epidermis, Epithelial Cells, Cell Line (PMID 11299744)
- PRKCA mutant form inhibits the reaction [the compound results in increased positive regulation of DNA-binding transcription factor activity], in Epidermis, Epithelial Cells, Cell Line (PMID 11299744)
- the compound results in increased positive regulation of ER-associated ubiquitin-dependent protein catabolic process, in Embryo, Mammalian, Fibroblasts (PMID 25701757)
- UBC gene mutant form inhibits the reaction [the compound results in increased positive regulation of ER-associated ubiquitin-dependent protein catabolic process], in Embryo, Mammalian, Fibroblasts (PMID 25701757)
- the compound inhibits the reaction [INS protein results in increased positive regulation of glycogen biosynthetic process], in Hepatocytes, Cells, Cultured (PMID 28952001)
- the compound inhibits the reaction [Tretinoin results in increased positive regulation of neuron differentiation], in Neural Stem Cells, Cell Line, Tumor (PMID 25547999)
- Taurine inhibits the reaction [the compound inhibits the reaction [Tretinoin results in increased positive regulation of neuron differentiation]], in Neural Stem Cells, Cell Line, Tumor (PMID 25547999)
- the compound inhibits the reaction [Tretinoin results in increased positive regulation of neuron projection development], in Neural Stem Cells, Cell Line, Tumor (PMID 25547999)
- Taurine inhibits the reaction [the compound inhibits the reaction [Tretinoin results in increased positive regulation of neuron projection development]], in Neural Stem Cells, Cell Line, Tumor (PMID 25547999)
- the compound results in increased positive regulation of nitrogen compound metabolic process, in Colon (PMID 26529668)
- the compound results in increased positive regulation of oxidative phosphorylation uncoupler activity, in Hindlimb, Myoblasts, Skeletal (PMID 24960579)
- the compound results in increased positive regulation of oxidative stress-induced cell death, in Embryo, Mammalian, Fibroblasts (PMID 25701757)
- UBC gene mutant form promotes the reaction [the compound results in increased positive regulation of oxidative stress-induced cell death], in Embryo, Mammalian, Fibroblasts (PMID 25701757)
- the compound results in increased positive regulation of oxygen metabolic process, in Hindlimb, Muscle, Skeletal (PMID 24960579)
- the compound results in increased positive regulation of oxygen metabolic process, in Hindlimb, Myoblasts, Skeletal (PMID 24960579)
- the compound results in increased positive regulation of reactive oxygen species biosynthetic process, in Neural Stem Cells, Cell Line, Tumor (PMID 25547999)
- Taurine inhibits the reaction [the compound results in increased positive regulation of reactive oxygen species biosynthetic process], in Neural Stem Cells, Cell Line, Tumor (PMID 25547999)
- the compound results in increased positive regulation of response to endoplasmic reticulum stress, in Neural Stem Cells, Cell Line, Tumor (PMID 25547999)
- Taurine inhibits the reaction [the compound results in increased positive regulation of response to endoplasmic reticulum stress], in Neural Stem Cells, Cell Line, Tumor (PMID 25547999)
- the compound results in increased positive regulation of skeletal muscle hypertrophy, in Hindlimb, Muscle, Skeletal (PMID 24960579)
- the compound results in increased positive regulation of stress granule assembly, in NIH 3T3 Cells (PMID 25409157)
- the compound results in increased positive regulation of superoxide anion generation, in Hindlimb, Myoblasts, Skeletal, Mitochondria (PMID 24960579)
- 2-(4-chlorophenoxy)-N-(4-(2-(4-chlorophenoxy)acetamido)cyclohexyl)acetamide inhibits the reaction [[the compound affects reactive oxygen species metabolic process] which results in increased abundance of Reactive Oxygen Species], in Myoblasts, Mitochondria (PMID 35964836)
- 2-(4-chlorophenoxy)-N-(4-(2-(4-chlorophenoxy)acetamido)cyclohexyl)acetamide inhibits the reaction [[the compound affects reactive oxygen species metabolic process] which results in increased abundance of Reactive Oxygen Species], in Myoblasts, Cell Line (PMID 37659621)
- 2-aminoethoxydiphenyl borate inhibits the reaction [[[Adenosine Triphosphate co-treated with [sodium the compound results in increased abundance of the compound]] affects reactive oxygen species metabolic process] which results in increased abundance of Reactive Oxygen Species], in Myoblasts, Cell Line, Mitochondria (PMID 34453993)
- 2-aminoethoxydiphenyl borate inhibits the reaction [[[sodium the compound results in increased abundance of the compound] which affects reactive oxygen species metabolic process] which results in increased abundance of Reactive Oxygen Species], in Muscle Fibers, Skeletal, Cell Line, Intracellular Space (PMID 34453993)
- 2-aminoethoxydiphenyl borate inhibits the reaction [[[sodium the compound results in increased abundance of the compound] which affects reactive oxygen species metabolic process] which results in increased abundance of Reactive Oxygen Species], in Muscle Fibers, Skeletal, Cell Line, Mitochondria (PMID 34453993)
- [Adenosine Triphosphate co-treated with [sodium the compound results in increased abundance of the compound]] affects reactive oxygen species metabolic process, in Myoblasts, Cell Line, Mitochondria (PMID 34453993)
- [[Adenosine Triphosphate co-treated with [sodium the compound results in increased abundance of the compound]] affects reactive oxygen species metabolic process] which results in increased abundance of Reactive Oxygen Species, in Myoblasts, Cell Line, Mitochondria (PMID 34453993)
- the compound affects reactive oxygen species metabolic process, in Bone Marrow, Mesenchymal Stem Cells, Cells, Cultured, Mitochondria (PMID 32980394)
- the compound affects reactive oxygen species metabolic process, in Myoblasts, Mitochondria (PMID 35964836)
- the compound affects reactive oxygen species metabolic process, in Myoblasts, Cell Line (PMID 37659621)
- [the compound affects reactive oxygen species metabolic process] which results in increased abundance of Reactive Oxygen Species, in Bone Marrow, Mesenchymal Stem Cells, Cells, Cultured, Mitochondria (PMID 32980394)
- [the compound affects reactive oxygen species metabolic process] which results in increased abundance of Reactive Oxygen Species, in Myoblasts, Mitochondria (PMID 35964836)
- [the compound affects reactive oxygen species metabolic process] which results in increased abundance of Reactive Oxygen Species, in Myoblasts, Cell Line (PMID 37659621)
- [the compound co-treated with Caffeine] affects reactive oxygen species metabolic process, in Myoblasts, Mitochondria (PMID 35964836)
- [[the compound co-treated with Caffeine] affects reactive oxygen species metabolic process] which results in increased abundance of Reactive Oxygen Species, in Myoblasts, Mitochondria (PMID 35964836)
- the compound results in decreased reactive oxygen species metabolic process, in Zygote (PMID 24184494)
- ERO1A protein affects the reaction [[the compound affects reactive oxygen species metabolic process] which results in increased abundance of Reactive Oxygen Species], in Myoblasts, Mitochondria (PMID 35964836)
- ERO1A protein affects the reaction [[the compound affects reactive oxygen species metabolic process] which results in increased abundance of Reactive Oxygen Species], in Myoblasts, Cell Line (PMID 37659621)
- NFE2L1 alternative form affects the reaction [[the compound affects reactive oxygen species metabolic process] which results in increased abundance of Reactive Oxygen Species], in Bone Marrow, Mesenchymal Stem Cells, Cells, Cultured, Mitochondria (PMID 32980394)
- Ru 360 inhibits the reaction [[[Adenosine Triphosphate co-treated with [sodium the compound results in increased abundance of the compound]] affects reactive oxygen species metabolic process] which results in increased abundance of Reactive Oxygen Species], in Myoblasts, Cell Line, Mitochondria (PMID 34453993)
- Ru 360 inhibits the reaction [[[sodium the compound results in increased abundance of the compound] which affects reactive oxygen species metabolic process] which results in increased abundance of Reactive Oxygen Species], in Muscle Fibers, Skeletal, Cell Line, Intracellular Space (PMID 34453993)
- Ru 360 inhibits the reaction [[[sodium the compound results in increased abundance of the compound] which affects reactive oxygen species metabolic process] which results in increased abundance of Reactive Oxygen Species], in Muscle Fibers, Skeletal, Cell Line, Mitochondria (PMID 34453993)
- Ryanodine inhibits the reaction [[the compound affects reactive oxygen species metabolic process] which results in increased abundance of Reactive Oxygen Species], in Myoblasts, Mitochondria (PMID 35964836)
- Ryanodine inhibits the reaction [[[the compound co-treated with Caffeine] affects reactive oxygen species metabolic process] which results in increased abundance of Reactive Oxygen Species], in Myoblasts, Mitochondria (PMID 35964836)
- Ryanodine inhibits the reaction [[[sodium the compound results in increased abundance of the compound] which affects reactive oxygen species metabolic process] which results in increased abundance of Reactive Oxygen Species], in Muscle Fibers, Skeletal, Cell Line, Intracellular Space (PMID 34453993)
- Ryanodine inhibits the reaction [[[sodium the compound results in increased abundance of the compound] which affects reactive oxygen species metabolic process] which results in increased abundance of Reactive Oxygen Species], in Muscle Fibers, Skeletal, Cell Line, Mitochondria (PMID 34453993)
- SHC1 mutant form inhibits the reaction [the compound results in decreased reactive oxygen species metabolic process], in Zygote (PMID 24184494)
- [sodium the compound results in increased abundance of the compound] which affects reactive oxygen species metabolic process, in Muscle Fibers, Skeletal, Cell Line, Intracellular Space (PMID 34453993)
- [sodium the compound results in increased abundance of the compound] which affects reactive oxygen species metabolic process, in Muscle Fibers, Skeletal, Cell Line, Mitochondria (PMID 34453993)
- [[sodium the compound results in increased abundance of the compound] which affects reactive oxygen species metabolic process] which results in decreased abundance of Reactive Oxygen Species, in Muscle Fibers, Skeletal, Cell Line, Mitochondria (PMID 34453993)
- [[sodium the compound results in increased abundance of the compound] which affects reactive oxygen species metabolic process] which results in increased abundance of Reactive Oxygen Species, in Muscle Fibers, Skeletal, Cell Line, Intracellular Space (PMID 34453993)
- [[sodium the compound results in increased abundance of the compound] which affects reactive oxygen species metabolic process] which results in increased abundance of Reactive Oxygen Species, in Muscle Fibers, Skeletal, Cell Line, Mitochondria (PMID 34453993)
- the compound affects regulation of development of symbiont in host, in Colon (PMID 26529668)
- the compound results in decreased regulation of ERK1 and ERK2 cascade, in Heart, Cells (PMID 25145660)
- 2-(4-chlorophenoxy)-N-(4-(2-(4-chlorophenoxy)acetamido)cyclohexyl)acetamide inhibits the reaction [the compound affects regulation of mitochondrial membrane potential], in Myoblasts, Cell Line, Mitochondria (PMID 35964836)
- the compound affects regulation of mitochondrial membrane potential, in Myoblasts, Cell Line, Mitochondria (PMID 35964836)
- Cyclosporine inhibits the reaction [the compound affects regulation of mitochondrial membrane potential], in Myoblasts, Cell Line, Mitochondria (PMID 35964836)
- ERO1A protein affects the reaction [the compound affects regulation of mitochondrial membrane potential], in Myoblasts, Cell Line, Mitochondria (PMID 35964836)
- the compound affects regulation of skeletal muscle contraction by neural stimulation via neuromuscular junction, in Hindlimb, Muscle, Skeletal (PMID 24960579)
- the compound inhibits the reaction [TGFB2 protein affects regulation of SMAD protein signal transduction], in Pericardium, Cells (PMID 26354774)
- leptomycin B inhibits the reaction [the compound inhibits the reaction [TGFB2 protein affects regulation of SMAD protein signal transduction]], in Pericardium, Cells (PMID 26354774)
- Zinc inhibits the reaction [the compound inhibits the reaction [TGFB2 protein affects regulation of SMAD protein signal transduction]], in Pericardium, Cells (PMID 26354774)
- 2-(4-chlorophenoxy)-N-(4-(2-(4-chlorophenoxy)acetamido)cyclohexyl)acetamide inhibits the reaction [the compound results in increased release of cytochrome c from mitochondria], in Myoblasts, Mitochondria (PMID 35964836)
- the compound results in increased release of cytochrome c from mitochondria, in Myoblasts, Mitochondria (PMID 35964836)
- Cyclosporine inhibits the reaction [the compound results in increased release of cytochrome c from mitochondria], in Myoblasts, Mitochondria (PMID 35964836)
- ERO1A protein affects the reaction [the compound results in increased release of cytochrome c from mitochondria], in Myoblasts, Mitochondria (PMID 35964836)
- [sodium the compound results in increased abundance of the compound] which results in increased release of cytochrome c from mitochondria, in Muscle Fibers, Skeletal, Cell Line (PMID 34453993)
- the compound affects RNA methylation, in Lung (PMID 39405678)
- the compound affects RNA methylation, in Lung, Cell Line, Transformed (PMID 39405678)
- [the compound affects RNA methylation] which results in increased abundance of N-methyladenosine, in Lung (PMID 39405678)
- [the compound affects RNA methylation] which results in increased abundance of N-methyladenosine, in Lung, Cell Line, Transformed (PMID 39405678)
- METTL3 protein affects the reaction [[the compound affects RNA methylation] which results in increased abundance of N-methyladenosine], in Lung (PMID 39405678)
- [Arsenic Trioxide results in increased abundance of the compound] which affects short-chain fatty acid metabolic process, in Feces (PMID 36791901)
- [[Arsenic Trioxide results in increased abundance of the compound] which affects short-chain fatty acid metabolic process] which results in decreased abundance of Acetic Acid, in Feces (PMID 36791901)
- [[Arsenic Trioxide results in increased abundance of the compound] which affects short-chain fatty acid metabolic process] which results in decreased abundance of Butyric Acid, in Feces (PMID 36791901)
- [[Arsenic Trioxide results in increased abundance of the compound] which affects short-chain fatty acid metabolic process] which results in decreased abundance of propionic acid, in Feces (PMID 36791901)
- the compound results in decreased translation, in Embryo, Mammalian, Fibroblasts (PMID 23086926)
- EIF2S1 protein affects the reaction [the compound results in decreased translation], in Embryo, Mammalian, Fibroblasts (PMID 23086926)
- the compound affects translational initiation, in Embryo, Mammalian, Fibroblasts (PMID 23396362)
- [the compound affects translational initiation] which results in increased expression of TRP53 protein, in Embryo, Mammalian, Fibroblasts (PMID 23396362)
- NFKB1 protein affects the reaction [[the compound affects translational initiation] which results in increased expression of TRP53 protein], in Embryo, Mammalian, Fibroblasts (PMID 23396362)
- the compound results in increased tRNA catabolic process, in Embryo, Mammalian, Fibroblasts (PMID 23086926)
- RNH1 protein affects the reaction [the compound results in increased tRNA catabolic process], in Embryo, Mammalian, Fibroblasts (PMID 23086926)
- the compound affects urea metabolic process, in Lung (PMID 38703806)
- the compound affects urea metabolic process, in Serum (PMID 38703806)
- [the compound affects urea metabolic process] which results in increased abundance of Urea, in Lung (PMID 38703806)
- [the compound affects urea metabolic process] which results in increased abundance of Urea, in Serum (PMID 38703806)

Compound: arsenite (MeSH C015001)
